Organism: Escherichia coli K-12 MG1655
Source: RegulonDB 14.5
Regulator type: transcription factor
Targets: 10 genes (10 activated, 0 repressed, 0 both)
Site symmetry: inverted-repeat

Regulated transcription units and genes:
- hyaABCDEF (promoter hyaAp2, sigma38): hyaA, hydrogenase 1 small subunit; hyaB, hydrogenase 1 large subunit; hyaC, hydrogenase 1 cytochrome b subunit; hyaD, putative hydrogenase 1 maturation protease HyaD; hyaE, putative HyaA chaperone; hyaF, protein HyaF
    activator; weak evidence (gene expression analysis). PMID 10464194, 8071220
- appCBA-yccB (promoter appCp2, sigma38): appC, cytochrome bd-II subunit 1; appB, cytochrome bd-II subunit 2; appX, cytochrome bd-II accessory subunit AppX; appA, periplasmic phosphoanhydride phosphatase/multiple inositol-polyphosphate phosphatase
    activator; weak evidence (gene expression analysis). PMID 8071219, 8626281
- hyaABCDEF (promoter hyaAp, sigma70): hyaA, hydrogenase 1 small subunit; hyaB, hydrogenase 1 large subunit; hyaC, hydrogenase 1 cytochrome b subunit; hyaD, putative hydrogenase 1 maturation protease HyaD; hyaE, putative HyaA chaperone; hyaF, protein HyaF
    activator; weak evidence (gene expression analysis). PMID 10464194, 8071220
- appCBA-yccB (promoter appCp, sigma70): appC, cytochrome bd-II subunit 1; appB, cytochrome bd-II subunit 2; appX, cytochrome bd-II accessory subunit AppX; appA, periplasmic phosphoanhydride phosphatase/multiple inositol-polyphosphate phosphatase
    activator; weak evidence (gene expression analysis). PMID 8071219, 8626281

Regulon: AppY regulon
The AppY, "acid phosphatase," transcriptional regulator induces the expression of energy metabolism genes under anaerobiosis, stationary phase, and phosphate starvation. Under these same conditions, the expression of the appY gene is induced . The genes regulated by AppY have promoters that are recognized by both σ70 and σ38; AppY activates their transcription when any of these σ factors is bound to the RNA polymerase . The specific AppY binding site has not yet been identified. When AppY is overproduced, the expression of 30 proteins is induced or repressed in a growth phase-dependent fashion. Overproduction of AppY also causes an elevated spontaneous mutation rate. Therefore, it is possible that this protein regulates genes involved in DNA replication, recombination, or repair . AppY, which belongs to the AraC/XylS family, has a C-terminal DNA-binding domain that shows a helix-turn-helix motif .
Encoded by: appY
Also called: AppY
Active forms: AppY
